Target: OR51T1
Organism: Homo sapiens
Identifier: Q8NGJ9
Protein name: Olfactory receptor 51T1

Regulation collected from pathway and interaction resources:
- AR (Androgen receptor) regulates transcription of OR51T1 [HTRIdb; PMID 20610535]

Intercellular roles and location: cell surface, plasma membrane, receptor, transmembrane